2,4-Dichlorophenoxyacetic Acid: biotransformation pathway (enviPath, EAWAG-BBD)

2,4-Dichlorophenoxyacetic acid (2,4-D), a chlorinated phenoxy compound, functions as a systemic herbicide and is used to control many types of broadleaf weeds. It is used in cultivated agriculture and in pasture and rangeland applications, forest management, home and garden situations and for the control of aquatic vegetation. The wide use of this compound has prompted interest in its biodegradation. Alcaligenes eutrophus and other bacteria can degrade 2,4-D through 2,4-dichlorophenol, 3,5-dichlorocatechol, and ortho cleavage of this catechol ([http://www.ncbi.nlm.nih.gov/pubmed/8226980|Fukumori & Hausinger, 1993]). Alternatively, Axotobacter chroococcum first removes the chloride in the 2 position to produce 4-chlorophenoxyacetate, 4-chlorophenol, and 4-chlorocatechol, again with ortho cleavage of this catechol ([http://www.ncbi.nlm.nih.gov/pubmed/2219955|Balajee and Mahadevan, 1993]). 2,4-D biodegradation by this pathway branch may produce a byproduct antibiotic protoanemonin, which can be degraded to cis-acetylacrylate by a dienelactone hydrolase of Pseudomonas sp. strain B13 ([http://www.ncbi.nlm.nih.gov/pubmed/9440530|Brueckmann et al., 1998]). Comamonas testosteroni JH5 can cleave 4-chlorocatechol by a meta pathway, forming 5-chloro-2-hydroxymuonate semialdehyde which can be further transformed by a 2-hydroxymuconic semialdehyde dehydrogenase or a 2-hydroxymuconic semialdehyde hydrolase. Dehydrogenation is the major route, however the hydrolase step is also of physiological significance. Both branches lead to 5-chloro-2-oxopent-4-eneoate. This does not accumulate, and stoichiometric chloride is quickly released, but the exact route of chloride elimination is not known ([http://www.ncbi.nlm.nih.gov/pubmed/1510672|Hollender et al., 1997]). Pseudomonas cepacia P166 can move the chloride in 5-chloro-2-oxopent-4-eneoate through 5-chloro-4-hydroxy-2-oxopentanate to chloroacetate. Chloroacetate accumulates transiently, and stoichiometric dehalogenation is observed ([http://www.ncbi.nlm.nih.gov/pubmed/7574580|Arensdorf & Focht, 1995]).

Transformation steps:
1. 2,4-Dichlorophenoxyacetic acid (C1=C(C=C(C(=C1)OCC(=O)[O-])Cl)Cl) => 2,4-Dichlorophenol (C1=C(C=C(C(=C1)O)Cl)Cl); rule bt0023-3854 SMIRKS [H][#6;A;!$([#6]=[#8]):3]!@-[#8:2]!@-[#6;!$([#6]=[#8]):1]>>[#6:1]-[#8:2].[#6;A:3]=O
2. 2,4-Dichlorophenoxyacetic acid (C1=C(C=C(C(=C1)OCC(=O)[O-])Cl)Cl) => 4-Chlorophenoxyacetate (C1=C(C=CC(=C1)OCC(=O)[O-])Cl); rule bt0029-3674 SMIRKS [#6:1]-[#17,#35,#53]>>[#6:1][H]
3. 2,4-Dichlorophenol (C1=C(C=C(C(=C1)O)Cl)Cl) => 3,5-Dichlorocatechol (C1=C(C(=C(C=C1Cl)O)O)Cl); rule bt0014-4215 SMIRKS [H][c:1]1[c:8][#6,#7;a:7][c:6][c:5][c:4]1-[#8;!$([O;H1]c1cccc([O;H1])c1):9][H]>>[#8:9]([H])-[c:4]1[c:5][c:6][#6,#7;a:7][c:8][c:1]1-[#8]([H])
4. 4-Chlorophenoxyacetate (C1=C(C=CC(=C1)OCC(=O)[O-])Cl) => 4-Chlorophenol (C1=C(C=CC(=C1)O)Cl); rule bt0023-3854 SMIRKS [H][#6;A;!$([#6]=[#8]):3]!@-[#8:2]!@-[#6;!$([#6]=[#8]):1]>>[#6:1]-[#8:2].[#6;A:3]=O
5. 3,5-Dichlorocatechol (C1=C(C(=C(C=C1Cl)O)O)Cl) => 2,4-Dichloro-cis,cis-muconate (C(=C(/C(=O)[O-])\Cl)/C(=C\C(=O)[O-])/Cl)
6. 4-Chlorophenol (C1=C(C=CC(=C1)O)Cl) => 4-Chlorocatechol (C1=C(C=C(C(=C1)O)O)Cl); rule bt0014-4215 SMIRKS [H][c:1]1[c:8][#6,#7;a:7][c:6][c:5][c:4]1-[#8;!$([O;H1]c1cccc([O;H1])c1):9][H]>>[#8:9]([H])-[c:4]1[c:5][c:6][#6,#7;a:7][c:8][c:1]1-[#8]([H])
7. 2,4-Dichloro-cis,cis-muconate (C(=C(/C(=O)[O-])\Cl)/C(=C\C(=O)[O-])/Cl) => trans-2-Chlorodienelactone (C/1=C(C(=O)O\C1=C/C(=O)[O-])Cl)
8. 4-Chlorocatechol (C1=C(C=C(C(=C1)O)O)Cl) => 5-Chloro-2-hydroxymuconic semialdehyde (C(=C(/C=O)\Cl)/C=C(\C(=O)[O-])/O)
9. 4-Chlorocatechol (C1=C(C=C(C(=C1)O)O)Cl) => 3-Chloro-cis,cis-muconate (C(=C/C(=O)[O-])/C(=C\C(=O)[O-])/Cl)
10. trans-2-Chlorodienelactone (C/1=C(C(=O)O\C1=C/C(=O)[O-])Cl) => cis-2-Chlorodienelactone (C/1=C(C(=O)O\C1=C\C(=O)[O-])Cl)
11. 5-Chloro-2-hydroxymuconic semialdehyde (C(=C(/C=O)\Cl)/C=C(\C(=O)[O-])/O) => 5-Chloro-2-hydroxymuconate (C(=C(/C(=O)[O-])\Cl)/C=C(\C(=O)[O-])/O)
12. 5-Chloro-2-hydroxymuconic semialdehyde (C(=C(/C=O)\Cl)/C=C(\C(=O)[O-])/O) => 5-Chloro-2-oxopent-4-enoate (C(=C\Cl)/CC(=O)C(=O)[O-])
13. 3-Chloro-cis,cis-muconate (C(=C/C(=O)[O-])/C(=C\C(=O)[O-])/Cl) => cis-4-Carboxymethylenebut-2-en-4-olide (C/1=CC(=O)O\C1=C\C(=O)[O-])
14. 3-Chloro-cis,cis-muconate (C(=C/C(=O)[O-])/C(=C\C(=O)[O-])/Cl) => 4-Methylenebut-2-en-4-olide (C=C1C=CC(=O)O1)
15. cis-2-Chlorodienelactone (C/1=C(C(=O)O\C1=C\C(=O)[O-])Cl) => 2-Chloromaleylacetate (C(=C(/C(=O)[O-])\Cl)/C(=O)CC(=O)[O-])
16. 5-Chloro-2-hydroxymuconate (C(=C(/C(=O)[O-])\Cl)/C=C(\C(=O)[O-])/O) => 5-Chloro-2-oxopent-4-enoate (C(=C\Cl)/CC(=O)C(=O)[O-])
17. 5-Chloro-2-oxopent-4-enoate (C(=C\Cl)/CC(=O)C(=O)[O-]) => 5-Chloro-4-hydroxy-2-oxopentanate (C(C(CCl)O)C(=O)C(=O)[O-]); rule bt0021-3858 SMIRKS [#6,#8,#16:7]-[#6:5](=[O:6])-[#6:4]-[#6;!$(C(=C)(O)CC([#6,#8,#16])=O):1]=[#6;A:2]>>[#6:2]-[#6:1](-[OH1])-[#6:4]-[#6:5](-[#6,#8,#16:7])=[O:6]
18. cis-4-Carboxymethylenebut-2-en-4-olide (C/1=CC(=O)O\C1=C\C(=O)[O-]) => Maleylacetate (C(=C/C(=O)[O-])/C(=O)CC(=O)[O-])
19. 4-Methylenebut-2-en-4-olide (C=C1C=CC(=O)O1) => cis-Acetylacrylate (CC(=O)/C=C\C(=O)[O-])
20. 2-Chloromaleylacetate (C(=C(/C(=O)[O-])\Cl)/C(=O)CC(=O)[O-]) => Maleylacetate (C(=C/C(=O)[O-])/C(=O)CC(=O)[O-])
21. 5-Chloro-4-hydroxy-2-oxopentanate (C(C(CCl)O)C(=O)C(=O)[O-]) => Chloroacetaldehyde (C(C=O)Cl)
22. Maleylacetate (C(=C/C(=O)[O-])/C(=O)CC(=O)[O-]) => 3-Oxoadipate (C(CC(=O)[O-])C(=O)CC(=O)[O-])